Caption: (a) Summary of metabolic pathway analysis using metabolites detected through NMR measurements. The pathways are plotted as nodes according to p-values as significance on the y-axis and pathway impact values on the x-axis. Node color is based on p-value and node radius is determined based on pathway impact value. Most contributing pathways are in the top right corner. Each node represents the following metabolic and biosynthetic pathways: I—alanine, aspartate, and glutamate metabolism; II—pyruvate metabolism; III—arginine biosynthesis; IV—glyoxylate and dicarboxylate metabolism; V—starch and sucrose metabolism; VI—glycine, serine, and threonine metabolism; VII—glycolysis or gluconeogenesis; VIII—inositol phosphate metabolism; and IX—fructose and mannose metabolism. (b) Pathway-based network constructed from the results of the pathway analysis. The green nodes indicate metabolites detected through NMR spectra; double-circled nodes indicate metabolites detected through iSQC-sliced spectra. Blue blocks represent metabolic and biosynthetic pathways, and nodes related to these are grouped together. Arrows connecting nodes indicate the direction of metabolism or biosynthesis. Purple nodes represent the urea cycle and the TCA cycle, and related nodes are connected by dotted lines
Paper: Tracking Metabolite Variations during the Degradation of Vegetables in Rice Bran Bed with Intact-State Nuclear Magnetic Resonance Spectroscopy. Kengo Ito, et al. Metabolites. 2024 Jul;14(7). PMC11279010, F6
Pathway figure: Summary of metabolic pathway analysis using metabolites detected through NMR measurements
